Kinetic measurements of one enzymatic reaction
Escherichia coli: methylenetetrahydrofolate reductase [NAD(P)H] (EC 1.5.1.20), metF (P0AEZ1). Source: Methylenetetrahydrofolate reductase from Escherichia coli: elucidation of the kinetic mechanism by steady-state and rapid-reaction studies (PMID 11371181).
  - forward direction

Reaction: Menadione + reduced MTHFR <-> Menadiol + oxidized MTHFR (SABIO-RK)